BioModels MODEL0479527919: Luo1991_VentricularCardiacAction

Publication: PMID 1709839

This a model from the article:
A model of the ventricular cardiac action potential. Depolarization, repolarization, and their interaction.
Luo CH, Rudy Y. Circ Res. 1991 Jun;68(6):1501-26. 1709839 ,
Abstract:
A mathematical model of the membrane action potential of the mammalian ventricular cell is introduced. The model is based, whenever possible, on recent single-cell and single-channel data and incorporates the possibility of changing extracellular potassium concentration [K]o. The fast sodium current, INa, is characterized by fast upstroke velocity (Vmax = 400 V/sec) and slow recovery from inactivation. The time-independent potassium current, IK1, includes a negative-slope phase and displays significant crossover phenomenon as [K]o is varied. The time-dependent potassium current, IK, shows only a minimal degree of crossover. A novel potassium current that activates at plateau potentials is included in the model. The simulated action potential duplicates the experimentally observed effects of changes in [K]o on action potential duration and rest potential. Physiological simulations focus on the interaction between depolarization and repolarization (i.e., premature stimulation). Results demonstrate the importance of the slow recovery of INa in determining the response of the cell. Simulated responses to periodic stimulation include monotonic Wenckebach patterns and alternans at normal [K]o, whereas at low [K]o nonmonotonic Wenckebach periodicities, aperiodic patterns, and enhanced supernormal excitability that results in unstable responses ("chaotic activity") are observed. The results are consistent with recent experimental observations, and the model simulations relate these phenomena to the underlying ionic channel kinetics.
This model was taken from the CellML repository and automatically converted to SBML.
The original model was: Luo CH, Rudy Y. (1991) - version06
The original CellML model was created by:
Lloyd, Catherine, May
The University of Auckland
The Bioengineering Institute


Rules and equations
- d(V_membrane)/dt = (-1) / C * (I_stim + i_Na + i_si + i_K + i_K1 + i_Kp + i_b)
- d(m)/dt = alpha_m * (1 - m) - beta_m * m
- d(h)/dt = alpha_h * (1 - h) - beta_h * h
- d(j)/dt = alpha_j * (1 - j) - beta_j * j
- d(d)/dt = alpha_d * (1 - d) - beta_d * d
- d(f)/dt = alpha_f * (1 - f) - beta_f * f
- d(X)/dt = alpha_X * (1 - X) - beta_X * X
- d(Cai)/dt = (-0.0001) / 1 * i_si + 0.07 * (0.0001 - Cai)
- I_stim = {stim_amplitude if time >= stim_start and time <= stim_end and time - stim_start - floor((time - stim_start) / stim_period) * stim_period <= stim_duration; otherwise 0}
- E_Na = R * T / F * ln(Nao / Nai)
- i_Na = g_Na * m^3 * h * j * (V_membrane - E_Na)
- alpha_m = 0.32 * (V_fast_sodium_current_m_gate + 47.13) / (1 - exp((-0.1) * (V_fast_sodium_current_m_gate + 47.13)))
- beta_m = 0.08 * exp((-V_fast_sodium_current_m_gate) / 11)
- alpha_h = {0.135 * exp((80 + V_fast_sodium_current_h_gate) / (-6.8)) if 40 + V_fast_sodium_current_h_gate < 0; otherwise 0}
- beta_h = {3.56 * exp(0.079 * V_fast_sodium_current_h_gate) + 310000 * exp(0.35 * V_fast_sodium_current_h_gate) if 40 + V_fast_sodium_current_h_gate < 0; otherwise 1 / (0.13 * (1 + exp((V_fast_sodium_current_h_gate + 10.66) / (-11.1))))}
- alpha_j = {((-127140) * exp(0.2444 * V_fast_sodium_current_j_gate) - 3.474e-05 * exp((-0.04391) * V_fast_sodium_current_j_gate)) * (V_fast_sodium_current_j_gate + 37.78) / (1 + exp(0.311 * (V_fast_sodium_current_j_gate + 79.23))) if 40 + V_fast_sodium_current_j_gate < 0; otherwise 0}
- beta_j = {0.1212 * exp((-0.01052) * V_fast_sodium_current_j_gate) / (1 + exp((-0.1378) * (V_fast_sodium_current_j_gate + 40.14))) if 40 + V_fast_sodium_current_j_gate < 0; otherwise 0.3 * exp((-2.535e-07) * V_fast_sodium_current_j_gate) / (1 + exp((-0.1) * (V_fast_sodium_current_j_gate + 32)))}
- E_si = 7.7 - 13.0287 * ln(Cai / 1)
- i_si = 0.09 * d * f * (V_membrane - E_si)
- alpha_d = 0.095 * exp((-0.01) * (V_slow_inward_current_d_gate - 5)) / (1 + exp((-0.072) * (V_slow_inward_current_d_gate - 5)))
- beta_d = 0.07 * exp((-0.017) * (V_slow_inward_current_d_gate + 44)) / (1 + exp(0.05 * (V_slow_inward_current_d_gate + 44)))
- alpha_f = 0.012 * exp((-0.008) * (V_slow_inward_current_f_gate + 28)) / (1 + exp(0.15 * (V_slow_inward_current_f_gate + 28)))
- beta_f = 0.0065 * exp((-0.02) * (V_slow_inward_current_f_gate + 30)) / (1 + exp((-0.2) * (V_slow_inward_current_f_gate + 30)))
- g_K = 0.282 * sqrt(Ko / 5.4)
- E_K = R * T / F * ln((Ko + PR_NaK * Nao) / (Ki + PR_NaK * Nai))
- i_K = g_K * X * Xi * (V_membrane - E_K)
- alpha_X = 0.0005 * exp(0.083 * (V_time_dependent_potassium_current_X_gate + 50)) / (1 + exp(0.057 * (V_time_dependent_potassium_current_X_gate + 50)))
- beta_X = 0.0013 * exp((-0.06) * (V_time_dependent_potassium_current_X_gate + 20)) / (1 + exp((-0.04) * (V_time_dependent_potassium_current_X_gate + 20)))
- Xi = {2.837 * (exp(0.04 * (V_time_dependent_potassium_current_Xi_gate + 77)) - 1) / ((V_time_dependent_potassium_current_Xi_gate + 77) * exp(0.04 * (V_time_dependent_potassium_current_Xi_gate + 35))) if 100 + V_time_dependent_potassium_current_Xi_gate > 0; otherwise 1}
- g_K1 = 0.6047 * sqrt(Ko / 5.4)
- E_K1 = R * T / F * ln(Ko / Ki)
- i_K1 = g_K1 * K1_infinity * (V_membrane - E_K1)
- alpha_K1 = 1.02 / (1 + exp(0.2385 * (V_time_independent_potassium_current_K1_gate - E_K1 - 59.215)))
- beta_K1 = (0.49124 * exp(0.08032 * (V_time_independent_potassium_current_K1_gate + 5.476 - E_K1)) + 1 * exp(0.06175 * (V_time_independent_potassium_current_K1_gate - (E_K1 + 594.31)))) / (1 + exp((-0.5143) * (V_time_independent_potassium_current_K1_gate - E_K1 + 4.753)))
- K1_infinity = alpha_K1 / (alpha_K1 + beta_K1)
- E_Kp = E_K1
- Kp = 1 / (1 + exp((7.488 - V_membrane) / 5.98))
- i_Kp = g_Kp * Kp * (V_membrane - E_Kp)
- i_b = g_b * (V_membrane - E_b)

Parameters
V_membrane (V) = -83.853 millivolt; R = 8314 joule per kilomole kelvin; T = 310 kelvin; F = 96484.6 coulomb per mole; C = 1 microF per cm2; stim_start = 100 millisecond; stim_end = 1e+11 millisecond; stim_period = 1000 millisecond; stim_duration = 2 millisecond; stim_amplitude = -25.5 microA per cm2; g_Na = 23 milliS per cm2; m = 0.00187018
V_fast_sodium_current_m_gate (V) millivolt; time_fast_sodium_current_m_gate (time) millisecond; h = 0.980471; V_fast_sodium_current_h_gate (V) millivolt; time_fast_sodium_current_h_gate (time) millisecond; j = 0.987671; V_fast_sodium_current_j_gate (V) millivolt; time_fast_sodium_current_j_gate (time) millisecond; d = 0.00316354; V_slow_inward_current_d_gate (V) millivolt; time_slow_inward_current_d_gate (time) millisecond; f = 0.994279
V_slow_inward_current_f_gate (V) millivolt; time_slow_inward_current_f_gate (time) millisecond; PR_NaK = 0.01833; X = 0.166477; V_time_dependent_potassium_current_X_gate (V) millivolt; time_time_dependent_potassium_current_X_gate (time) millisecond; V_time_dependent_potassium_current_Xi_gate (V) millivolt; time_time_dependent_potassium_current_Xi_gate (time) millisecond; V_time_independent_potassium_current_K1_gate (V) millivolt; g_Kp = 0.0183 milliS per cm2; E_b = -59.87 millivolt; g_b = 0.03921 milliS per cm2
Nao = 140 millimolar; Nai = 18 millimolar; Ki = 145 millimolar; Ko = 5.4 millimolar; Cai = 0.0002 millimolar